# Klf10 (Kruppel-like transcription factor 10)

Organism: Mus musculus
Source: PhosphoSitePlus regulatory sites

Modified sites with a known effect (2):
- Y179 phosphorylation: KAASILNyQDNSFRR | function: ubiquitination; intracellular localization | process: carcinogenesis, inhibited; cell differentiation, induced; transcription, inhibited | PMID 21471442
- T188 phosphorylation: DNSFRRRtHGNVEAT | function: protein stabilization; molecular association, regulation | process: transcription, inhibited | other binding: DNA (induced) | PMID 34869587

Protein type: C2H2-type zinc finger protein; DNA-binding; Transcription factor
UniProt: O89091
